Palifosfamide (USAN/INN)
KEGG drug D09364

[Properties]
* Formula: C4H11Cl2N2O2P
* Exact mass: 219.9935
* Mol weight: 221.02

[Efficacy]
* Antineoplastic, Alkylating agent

[Targets]
* DNA

[Class]
* Antineoplastic
* DG01677  Alkylating agent
* DG01678  Nitrogen mustard analog
* DG01720  Isophosphoramide mustard analog

[Classification]
* Drug groups > Antineoplastic > DG01677  Alkylating agent > DG01678  Nitrogen mustard analog > DG01720  Isophosphoramide mustard analog > DG01514  Palifosfamide

[Comment]
* DNA-alkylating metabolite of Ifosfamide
* Same as: C16559
* Chemical structure group: DG01514

[Cross-references]
* CAS: 31645-39-3
* PubChem: 96026044
* LigandBox: D09364
